Organism: Mus musculus
Source: miRTarBase
Content: experimentally tested microRNA to target interactions; genes are those of the organism named

Weak evidence from HITS-CLIP聽, PMID 24038734 (1):
Tgfbr3

microRNA: hsa-miR-376a-3p
